One subsystem of OptFlux repository model iTO977, a genome-scale metabolic model of Saccharomyces cerevisiae S288C: 2 reactions and 6 genes.

reaction | equation | compartment | EC | gene rule | PMID
Glycogen [starch] synthase isoform 1 | UDP-glucose_C15H24N2O17P2 -> glycogen_C24H42O21 + UDP_C9H14N2O12P2 | cytoplasm | 2.4.1.11 | (((GSY1 and GLG2) or (GSY1 and GLG1)) or (GLG2 and GSY2)) or (GLG1 and GSY2) | -
1,4-alpha-glucan-branching enzyme | phosphate_H3O4P + glycogen_C24H42O21 -> D-glucose 1-phosphate_C6H13O9P | cytoplasm | 2.4.1.18 | GLC3 or GAS3 | -

Genes: GLC3, GAS3, GSY1, GLG2, GLG1, GSY2

Subsystem: Glycogen metabolism